Increase, TDP-43 aggregation
Key event 2451, AOP-Wiki

Level of organisation: Cellular
Upstream events: Increase, Oxidative Stress
Downstream events: Increase, Mitochondrial dysfunction
Taxa (evidence): human (high), mouse (high), rat (high)
Sex: Male (high), Female (high)

Part of:
- Increase in reactive oxygen species (ROS) leading to human amyotrophic lateral sclerosis (ALS) (AOP 636, as key event)

How it works:
Transactivation response DNA-binding protein 43 (TDP-43) is an essential, highly conserved heterogeneous nuclear ribonucleoprotein (hnRNP) primarily localized to the cell nucleus, where it participates in RNA processing, alternative splicing, transcriptional regulation, and mRNA stability.
In pathological states—particularly in amyotrophic lateral sclerosis (ALS) and frontotemporal lobar degeneration (FTLD-TDP)—TDP-43 undergoes nuclear-to-cytoplasmic mislocalization, hyperphosphorylation, ubiquitination, and C-terminal fragmentation. Excessive cellular stressors, including elevated reactive oxygen species (ROS), facilitate abnormal liquid-liquid phase separation (LLPS) transitions, driving TDP-43 into irreversible liquid-to-solid transitions and the formation of insoluble cytoplasmic aggregates (inclusion bodies). This process impairs normal cellular proteostasis, disrupts RNA metabolism through loss of physiological nuclear function, and mediates cytotoxic gain-of-function cascades in neuronal cells.

How it is measured or detected:
-
Biochemical & Solubility Fractionation:
-
Sequential Protein Extraction: Separation of cell/tissue lysates into detergent-soluble (e.g., RIPA, Triton X-100) and detergent-insoluble (e.g., Urea/SDS, formic acid) fractions, followed by immunoblotting to quantify insoluble TDP-43 species.
-
Post-Translational Modification Probing: Western blotting using phospho-specific antibodies targeting pathological epitopes (e.g., Ser409/Ser410) and full-length vs. truncated C-terminal fragments (~25 kDa and ~35 kDa).
-
Immunocytochemistry & Immunohistochemistry (ICC/IHC):
-
Subcellular Localization & Quantification: Confocal microscopy detecting cytoplasmic puncta/inclusions vs. nuclear depletion in primary motor neurons, iPSC-derived motor neurons, or spinal cord tissue slices.
-
Colocalization Analysis: Co-staining with stress granule markers (e.g., G3BP1, TIA-1) and ubiquitin/p62 to verify inclusion maturation.
-
Fluorescence Recovery After Photobleaching (FRAP):
-
In live-cell imaging setups expressing GFP/mCherry-tagged TDP-43 to assess loss of mobility and liquid-to-solid phase transition kinetics under stressor conditions.
-
High-Throughput / Quantitative Assays:
-
ELISA / Meso Scale Discovery (MSD): Quantitative sandwich immunoassays for phosphorylated TDP-43 (p-TDP-43) in cellular lysates or biofluids (CSF/plasma).
-
Filter Retardation Assays: Cell lysate filtration through nitrocellulose membranes (e.g., 0.2 micro m) to isolate and quantify high-molecular-weight aggregates.

Taxonomic applicability:
Taxonomic Applicability: Primates (Human), Rodents (Mouse, Rat)
Domain | Taxon Name | Scientific Name | Evidence
Eukaryota | Human | Homo sapiens | Strong (post-mortem tissue, patient iPSC lines)
Eukaryota | Mouse | Mus musculus | Strong (transgenic/knock-in models)
Eukaryota | Rat | Rattus norvegicus | Moderate (in vitro primary cultures, rodent models)

References:
Cohen, T. J., Hwang, A. W., Unger, T., Trojanowski, J. Q., & Lee, V. M. Y. (2011). Redox signalling directly regulates TDP-43 via cysteine oxidation and disulphide cross-linking. The EMBO Journal, 31(5), 1241–1252. https://doi.org/10.1038/emboj.2011.471 Cited by: 290
Dewey, C. M., Cenik, B., Sephton, C. F., Dries, D. R., Mayer, P., Good, S. K., Johnson, B. A., Herz, J., & Yu, G. (2011). TDP-43 is directed to stress granules by sorbitol, a novel physiological osmotic and oxidative stressor. Molecular and Cellular Biology, 31(6), 1098–1108. https://doi.org/10.1128/mcb.01279-10 Cited by: 495
Hasegawa, M., Arai, T., Nonaka, T., Kametani, F., Yoshida, M., Hashizume, Y., Beach, T. G., Buratti, E., Baralle, F., Morita, M., Nakano, I., Oda, T., Tsuchiya, K., & Akiyama, H. (2008). Phosphorylated TDP-43 in frontotemporal lobar degeneration and amyotrophic lateral sclerosis. Annals of Neurology, 64(1), 60–70. https://doi.org/10.1002/ana.21425 Cited by: 979
Neumann, M., Sampathu, D. M., Kwong, L. K., Truax, A. C., Micsenyi, M. C., Chou, T. T., Bruce, J., Schuck, T., Grossman, M., Clark, C. M., McCluskey, L. F., Miller, B. L., Masliah, E., Mackenzie, I. R., Feldman, H., Feiden, W., Kretzschmar, H. A., Trojanowski, J. Q., & Lee, V. M.-Y. (2006). Ubiquitinated TDP-43 in frontotemporal lobar degeneration and amyotrophic lateral sclerosis. Science, 314(5796), 130–133. https://doi.org/10.1126/science.1134108 Cited by: 8344
Rabdano, S. O., Izmailov, S. A., Luzik, D. A., Groves, A., Podkorytov, I. S., & Skrynnikov, N. R. (2017). Onset of disorder and protein aggregation due to oxidation-induced intermolecular disulfide bonds: case study of RRM2 domain from TDP-43. Scientific Reports, 7(1). https://doi.org/10.1038/s41598-017-10574-w Cited by: 67
Walker, A. K., Soo, K. Y., Sundaramoorthy, V., Parakh, S., Ma, Y., Farg, M. A., Wallace, R. H., Crouch, P. J., Turner, B. J., Horne, M. K., & Atkin, J. D. (2013). ALS-associated TDP-43 induces endoplasmic reticulum stress, which drives cytoplasmic TDP-43 accumulation and stress granule formation. PLoS ONE, 8(11), e81170. https://doi.org/10.1371/journal.pone.0081170 Cited by: 234